Reaction: ATP + D-Alanine + D-2-Hydroxybutanoate <-> ADP + Phosphate + D-Alanyl-D-2-hydroxybutanoate (SABIO-RK)

Enterococcus faecalis: D-alanine---D-alanine ligase (EC 6.3.2.4), vanB (Q06893). Source: Purification and characterization of the VanB ligase associated with type B vancomycin resistance in Enterococcus faecalis V583 (PMID 7957913).
  D-2-Hydroxybutanoate + ATP + D-Alanine => D-Alanyl-D-2-hydroxybutanoate + Phosphate + ADP; recombinant; pH 7.8; concentration(ATP) 0.01 M, kcat 0.25 ± 0.02 s^-1, concentration(D-Alanine) 0.0004 to 0.004 M, kcat/Km(D-2-Hydroxybutanoate) 83.6 ± 16.1 M^-1 s^-1, Km(D-2-Hydroxybutanoate) 0.003 ± 0.00018 M